Cacnc1-Cacnb3 complex
Organism: Rattus norvegicus
Source: CORUM 5.0

Subunits:
- Cacna1c
- Cacnb3